Automatic matches of the figure's words to Homo sapiens gene names (unchecked): LAT, THRA, CISH, THRB, CXCL10, SGMS1

Caption: Model for the sequential signaling events in the core Hippo pathway. See text for details.
Paper: Regulation of Protein Interactions by Mps One Binder (MOB1) Phosphorylation  . Shawn Xiong, et al. Mol Cell Proteomics. 2017 Jun;16(6):1111-1125. PMC5461541, Fig. 6
Pathway figure: Model for the sequential signaling events in the core Hippo pathway
